DAB2: innate immunity interactions
Curated in InnateDB. Organism: Homo sapiens.

- CDK1 interacts with DAB2 (physical association). affinity chromatography technology, PMID 12881709; anti bait coimmunoprecipitation, epithelial cell, cervical cancer cell line, PMID 12881709
- PIN1 interacts with DAB2 (physical association). affinity chromatography technology, PMID 12881709; pull down, epithelial cell, cervical cancer cell line, PMID 12881709